Ectodermal Dysplasia
Organism: Homo sapiens
Source: DisGeNet, disease

Members (3):
1. BMS1, GJB6, ITGB4